MNXR166256: amine N-methyltransferase

Reaction: S-adenosyl-L-homocysteine + a methylated primary amine = S-adenosyl-L-methionine + a primary amine
Not balanced or not checked.
Compounds:
- S-adenosyl-L-homocysteine (MNXM1102167; chebi:57856), C14H20N6O5S, charge 0, SMILES NC1=NC=NC2=C1N=CN2[C@@H]1O[C@H](CSCC[C@H]([NH3+])C(=O)[O-])[C@@H](O)[C@H]1O
- a methylated primary amine (MNXM737178; chebi:131823), CH5N*, charge 1, SMILES [*][NH2+]C
- S-adenosyl-L-methionine (MNXM1363767; chebi:59789), C15H23N6O5S, charge 1, SMILES C[S+](CC[C@H]([NH3+])C(=O)[O-])C[C@H]1O[C@@H](N2C=NC3=C2N=CN=C3N)[C@H](O)[C@@H]1O
- a primary amine (MNXM730115; chebi:65296), H6N*, charge 1, SMILES [H][*]([H])([H])[N+]([H])([H])[H]
EC numbers: 2.1.1.49 (amine N-methyltransferase)

The same reaction in each source database:
- Rhea 23136: a primary amine + S-adenosyl-L-methionine = a methylated primary amine + S-adenosyl-L-homocysteine + H(+)
